Sodium transport ATPase 5 (ENA5, YDR038C, UniProt Q12691)

Organism: Saccharomyces cerevisiae S288C
EC: 7.2.2.3
Location: Cell membrane; Multi-pass membrane protein
General function: Involved in nucleotide binding
Specific function: This magnesium-dependent enzyme catalyzes the hydrolysis of ATP coupled with the transport of sodium or lithium ions to allow salt tolerance

Metabolites
Sodium; Adenosine triphosphate; water; phosphate; ADP

Gene Ontology
Component: cell part; membrane; membrane part; intrinsic to membrane; integral to membrane
Function: catalytic activity; nucleoside binding; hydrolase activity, acting on acid anhydrides, catalyzing transmembrane movement of substances; purine nucleoside binding; adenyl nucleotide binding; adenyl ribonucleotide binding; ATP binding; transporter activity; transmembrane transporter activity; hydrolase activity; substrate-specific transmembrane transporter activity; ion transmembrane transporter activity; ATPase activity, coupled to transmembrane movement of ions; ATPase activity, coupled to transmembrane movement of ions, phosphorylative mechanism; binding; hydrolase activity, acting on acid anhydrides
Process: metabolic process; cation transport; purine nucleoside triphosphate biosynthetic process; purine ribonucleoside triphosphate biosynthetic process; ATP biosynthetic process; nitrogen compound metabolic process; establishment of localization; cellular nitrogen compound metabolic process; transport; nucleobase, nucleoside, nucleotide and nucleic acid metabolic process; nucleobase, nucleoside and nucleotide metabolic process; nucleoside phosphate metabolic process; nucleotide metabolic process; ion transport; purine nucleotide metabolic process; purine nucleotide biosynthetic process

References
PMID 9169867, PMID 14562095, PMID 14562106, PMID 14557538, PMID 16847258, PMID 18407956